Relations of Homo sapiens GNRH2 in Comparative Toxicogenomics Database, through Pathway Commons

GNRH2 is affected by (+)-catechin [PMID 24763279]; 4,4'-sulfonyldiphenol [PMID 30616060]; Arsenic Trioxide [PMID 20458559]; Selenium [PMID 19244175]; aflatoxin B1 [PMID 27153756]; aristolochic acid A [PMID 33212167]; arsenite(3-) [PMID 23974009]; benzo[a]pyrene [PMID 27901495]; butanal [PMID 26079696]; cadmium atom [PMID 31738976]; cisplatin [PMID 27392435]; pentanal [PMID 26079696]; testosterone [PMID 33359661].